A pathway curated in 3 organisms.

Members:
- Alcohol dehydrogenase 1 (EC 1.1.1.-), 1 protein
- Alcohol dehydrogenase 2 (EC 1.1.1.144, 1.1.1.347, 1.1.1.-), 1 protein: (R,R)-chrysanthemol + NAD(+) = (1R,3R)-chrysanthemal + NADH + H(+); nerol + NAD(+) = neral + NADH + H(+); (S)-(-)-citronellol + NAD(+) = (S)-(-)-citronellal + NADH + H(+); perillyl alcohol + NAD(+) = perillyl aldehyde + NADH + H(+); (6E)-8-hydroxygeraniol + NAD(+) = (6E)-8-hydroxygeranial + NADH + H(+); (2E)-geraniol + NAD(+) = (2E)-geranial + NADH + H(+)
- Aldehyde dehydrogenase 1 (EC 1.2.1.5, 1.2.1.-), 1 protein: an aldehyde + NAD(+) + H2O = a carboxylate + NADH + 2 H(+); an aldehyde + NADP(+) + H2O = a carboxylate + NADPH + 2 H(+); octanal + NADP(+) + H2O = octanoate + NADPH + 2 H(+); (1R,3R)-chrysanthemal + NAD(+) + H2O = (1R,3R)-chrysanthemate + NADH + 2 H(+); (1R,3R)-chrysanthemal + NADP(+) + H2O = (1R,3R)-chrysanthemate + NADPH + 2 H(+); (E)-hept-2-enal + NADP(+) + H2O = (E)-hept-2-enoate + NADPH + 2 H(+); dodecanal + NADP(+) + H2O = dodecanoate + NADPH + 2 H(+); citral + NADP(+) + H2O = 3,7-dimethylocta-2,6-dienoate + NADPH + 2 H(+); perillyl aldehyde + NADP(+) + H2O = perillate + NADPH + 2 H(+); (2E,6E)-farnesal + NADP(+) + H2O = (2E,6E)-farnesoate + NADPH + 2 H(+); (S)-(-)-citronellal + NADP(+) + H2O = (S)-(-)-citronellate + NADPH + 2 H(+)
- Bifunctional chrysanthemol synthase, chloroplastic (EC 3.7.1.-, 2.5.1.67), 1 protein: 2 dimethylallyl diphosphate = (R,R)-chrysanthemyl diphosphate + diphosphate; (R,R)-chrysanthemyl diphosphate + H2O = (R,R)-chrysanthemol + diphosphate; (R)-lavandulyl diphosphate + H2O = (R)-lavandulol + diphosphate
- GDSL lipase (EC 3.1.1.-), 1 protein: (Z,S)-pyrethrolone + (1R,3R)-chrysanthemoyl-CoA = pyrethrin I + CoA; (Z,S)-pyrethrolone + (1R,3R)-pyrethroyl-CoA = pyrethrin II + CoA; (Z,S)-jasmololone + (1R,3R)-chrysanthemoyl-CoA = jasmolin I + CoA; (Z,S)-cinerolone + (1R,3R)-chrysanthemoyl-CoA = cinerin I + CoA; (Z,S)-jasmololone + (1R,3R)-pyrethroyl-CoA = jasmolin II + CoA; (Z,S)-cinerolone + (1R,3R)-pyrethroyl-CoA = cinerin II + CoA
- Lipoxygenase 1, chloroplastic (EC 1.13.11.-), 1 protein: (9Z,12Z,15Z)-octadecatrienoate + O2 = 13-hydroperoxy-(9Z,11E,15Z)-octadecatrienoate
- Geranylfarnesyl diphosphate synthase, chloroplastic (EC 2.5.1.81), 1 protein: isopentenyl diphosphate + (2E,6E,10E)-geranylgeranyl diphosphate = (2E,6E,10E,14E)-geranylfarnesyl diphosphate + diphosphate; 2 isopentenyl diphosphate + (2E,6E)-farnesyl diphosphate = (2E,6E,10E,14E)-geranylfarnesyl diphosphate + 2 diphosphate; 3 isopentenyl diphosphate + (2E)-geranyl diphosphate = (2E,6E,10E,14E)-geranylfarnesyl diphosphate + 3 diphosphate; 4 isopentenyl diphosphate + dimethylallyl diphosphate = (2E,6E,10E,14E)-geranylfarnesyl diphosphate + 4 diphosphate
- Prenyl-diphosphate phosphatase (EC 3.6.1.76), 1 protein: dimethylallyl diphosphate + H2O = dimethylallyl phosphate + phosphate + H(+); isopentenyl diphosphate + H2O = isopentenyl phosphate + phosphate + H(+); (2E,6E)-farnesyl diphosphate + H2O = (2E,6E)-farnesyl phosphate + phosphate + H(+); (2E)-geranyl diphosphate + H2O = (2E)-geranyl phosphate + phosphate + H(+)

Pathway: Isoprenoid biosynthesis.
